Relationship of Redox With Hallmarks of Cancer: The Importance of Homeostasis and Context
The Relationship of Redox With Hallmarks of Cancer: The Importance of Homeostasis and Context. Faliang Xing, et al. Front Oncol. 2022;12:862743. PMC9072740, F4

Signaling molecules and pathways regulating ferroptosis and gemcitabine resistance in cancer cells. Ferroptosis is a form of cell death driven by iron accumulation and lipid peroxidation. The acyl-CoA synthetase long-chain family member 4 (ACSL4)-lysophosphatidylcholine acyltransferase 3 (LPCAT3)-arachidonate lipoxygenases (ALOXs) pathway enzymatically mediates oxidation of polyunsaturated fatty acids (PUFAs) of the plasma membrane to phospholipid hydroperoxide (PLOOH), ultimately leading to ferroptosis. Nuclear receptor coactivator 4 (NCOA4) induces ferritinophagy to increase intracellular iron, promoting non-enzymatic lipid peroxidation and inducing ferroptosis. However, glutathione peroxidase 4 (GPX4) inhibits lipid peroxidation together with glutathione (GSH), which prevents ferroptosis. Intracellular levels of GSH are maintained by the system X c − (solute carrier family 7 member 11, SLC7A11 and solute carrier family 3 member 2, SLC3A2), which accepts extracellular cystine for GSH synthesis. In addition, apoptosis-inducing factor mitochondrial 2 (AIFM2) maintains a reduced state of coenzyme Q10 (CoQ10H2) to prevent lipid peroxidation and ferroptosis. Therefore, upregulation of SLC7A11, GSH, GPX4, and AIFM2 expression renders cancer cells resistant to ferroptosis. Gemcitabine can increase reactive oxygen species (ROS) production via nuclear factor kappa-B (NF-κB)-p22-phox-nicotinamide adenine dinucleotide phosphate oxidase (NOX) pathway in pancreatic ductal adenocarcinoma (PDAC) cells to induce ferroptosis. Activation of nuclear erythroid 2-related factor (Nrf2) decreases ROS and suppresses ferroptosis.

Automatic matches of the figure's words to Homo sapiens gene names (unchecked): SLC3A2, GPX4, LPCAT3, ACSL4, NCOA4, AIFM2, TF
Automatic matches of the figure's words to Mus musculus gene names (unchecked): Slc3a2, Gpx4, oh, Lpcat3, Acsl4, Ncoa4, H2, Aifm2
